# GML
Organism: Homo sapiens
Identifier: Q99445
Protein name: Glycosyl-phosphatidylinositol-anchored molecule-like protein

Regulation collected from pathway and interaction resources:
TP53 (Cellular tumor antigen p53) activates GML [SPIKE; PMID 18431400]
TP53 (Cellular tumor antigen p53) induces transcription of GML [DoRothEA-reviews, PAZAR, RegNetwork, TFactS, TRED, TRRUST, DoRothEA confidence A; PMID 10717525]

Intercellular roles and location: cell surface, intracellular, plasma membrane